Relations of Saccharomyces cerevisiae coproporphyrinogen I in KEGG, through Pathway Commons
Pathway Commons derived these pairs by rule from the database's reactions. Any PMIDs belong to those reactions, and may not test the pair.

coproporphyrinogen I is produced from uroporphyrinogen I [PMID 6822570, 8644733, 9564029].